Candidate Homo sapiens genes, from OCR of the figure and alias matching: CHM, PRD, HADHA

Caption: Metabolic pathways involved in the de novo synthesis from sugars of floral esters by H. vineae following the chorismate-prephenate-(S)-mandelate/phenylalanine pathway (ChM: chorismate mutase, PrD: prephenate dehydratase, hmaS: hydroxymandelate synthase, hmO: hydroxymandelate oxidase, bDC: benzoylformate decarboxylase, aDH: benzyl alcohol dehydrogenase; aAT: aromatic aminotransferase; Atf: acyltransferase). Adapted from [,,].
Paper: Contribution of Non-Saccharomyces Yeasts to Wine Freshness. A Review. Antonio Morata, et al. Biomolecules. 2020 Jan;10(1):34. PMC7022396, F3
Pathway figure: Metabolic pathways involved in the de novo synthesis from sugars of floral esters by H
